MNXR161337: Phospholipid: diacylglycerol acyltransferase (16:1(9Z)/20:5(5Z,8Z,11Z,14Z,17Z)/18:1(9Z))

Reaction: 1,2-Diacyl-sn-glycerol(16:1(9Z)/20:5(5Z,8Z,11Z,14Z,17Z)) + Phosphatidylethanolamine(22:6(4Z,7Z,10Z,13Z,16Z,19Z)/18:1(9Z)) = 1-22:6(4Z,7Z,10Z,13Z,16Z,19Z)-2-lysophosphatidylethanolamine + Triacylglycerol (16:1(9Z)/20:5(5Z,8Z,11Z,14Z,17Z)/18:1(9Z))
Not balanced or not checked.

The same reaction in each source database:
- BiGG PLDAGAT_HDE_EPA_OLE_PE_15_c (Phospholipid: diacylglycerol acyltransferase (16:1(9Z)/20:5(5Z,8Z,11Z,14Z,17Z)/18:1(9Z))): 1-22:6(4Z,7Z,10Z,13Z,16Z,19Z)-2-lysophosphatidylethanolamine + Triacylglycerol (16:1(9Z)/20:5(5Z,8Z,11Z,14Z,17Z)/18:1(9Z)) = 1,2-Diacyl-sn-glycerol(16:1(9Z)/20:5(5Z,8Z,11Z,14Z,17Z)) + Phosphatidylethanolamine(22:6(4Z,7Z,10Z,13Z,16Z,19Z)/18:1(9Z))
